A drug

## Properties
- Formula: C24H40O4
- Exact mass: 392.2927
- Mol weight: 392.57

## Efficacy
- Anticholelithogenic, Choleretic

## Diseases
- Primary biliary cirrhosis

## Targets
- NR1H4 (FXR)

## Pathways of the targets
- Bile secretion (hsa04976)

## Class
- Gastrointestinal agent
- DG01956  Bile acid preparation

Name of this drug: Ursodiol (USP)
KEGG drug D00734
Also called: Ursodeoxycholic acid (JP18/INN); Actigall (TN); Urso (TN)

## Products
- URSODIOL (Actavis Pharma), URSODIOL (Actavis Pharma), URSODIOL (American Health Packaging), URSODIOL (American Health Packaging), URSODIOL (Amneal Pharmaceuticals NY LLC), URSODIOL (AvPAK), URSODIOL (AvPAK), URSODIOL (BluePoint Laboratories), URSODIOL (BluePoint Laboratories), URSODIOL (Bryant Ranch Prepack), URSODIOL (Bryant Ranch Prepack), URSODIOL (Bryant Ranch Prepack), URSODIOL (Bryant Ranch Prepack), URSODIOL (Bryant Ranch Prepack), URSODIOL (Cadila Healthcare Limited), URSODIOL (Cadila Healthcare Limited), URSODIOL (Cardinal Health), URSODIOL (Epic Pharma), URSODIOL (Eywa Pharma), URSODIOL (Glenmark Pharmaceuticals), URSODIOL (Golden State Medical Supply), URSODIOL (Intra-Sana Laboratories), URSODIOL (Lannett Company), URSODIOL (Laurus Labs Limited), URSODIOL (Major Pharmaceuticals), URSODIOL (Major Pharmaceuticals), URSODIOL (Mylan Institutional), URSODIOL (Mylan Pharmaceuticals), URSODIOL (Par Pharmaceutical), URSODIOL (PuraCap Laboratories), URSODIOL (Rising Pharmaceuticals), URSODIOL (Strides Pharma Science Limited), URSODIOL (TAGI Pharma), URSODIOL (Zydus Pharmaceuticals (USA)), URSODIOL (Zydus Pharmaceuticals (USA)), URSODIOL (KVK-Tech), URSODIOL (PD-Rx Pharmaceuticals), USODIOL (LGM Pharma Solutions), USODIOL (Nexgen Pharma)

## Classification
- Anatomical Therapeutic Chemical (ATC) classification > A ALIMENTARY TRACT AND METABOLISM > A05 BILE AND LIVER THERAPY > A05A BILE THERAPY > A05AA Bile acids and derivatives > A05AA02 Ursodeoxycholic acid
- USP drug classification > Gastrointestinal Agents > Gastrointestinal Agents, Other > Ursodiol
- Therapeutic category of drugs in Japan > 2  Agents affecting individual organs > 23  Digestive organ agents > 236  Cholagogues > 2362  Bile acids
- Classification of Japanese OTC drugs > Agents for digestive organs > 11 Stomachics
- Classification of Japanese OTC drugs > Agents for digestive organs > 13 Digestives
- Classification of Japanese OTC drugs > Agents for digestive organs > 14 Two or more combinations from antacids, stomachics, digestives, and intestinal regulators
- Risk category of Japanese OTC drugs > Third-class OTC drugs > Inorganic and organic chemicals > Ursodeoxycholic acid
- Drug groups > Gastrointestinal agent > DG01956  Bile acid preparation
- Target-based classification of drugs > Nuclear receptors > Thyroid hormone like receptors > Liver X receptor like receptor > NR1H4 (FXR)
- Drugs listed in the Japanese Pharmacopoeia > Chemicals

## Comment
- Bile acid
- Same as: C07880
- Therapeutic category: 2362
- ATC code: A05AA02
- Product: D00734<JP/US>

## Cross-references
- CAS: 128-13-2
- PubChem: 7847799
- LigandBox: D00734
- NIKKAJI: J2.520H
